Reaction catalysed:
- Cleavage of Arg-|-Ser bond in complement component C3 alpha-chain to yield C3a and C3b, and Arg-|-Xaa bond in complement component C5 alpha-chain to yield C5a and C5b
Cofactors recorded on its proteins: Mg(2+) (7), Mn(2+) (7)

Swiss-Prot proteins (7 in 7 organisms):
- Bos taurus (Bovine): CFB (P81187)
- Gorilla gorilla gorilla (Western lowland gorilla): CFB (Q864V9)
- Homo sapiens (Human): CFB (P00751)
- Mus musculus (Mouse): Cfb (P04186)
- Pan troglodytes (Chimpanzee): CFB (Q864W0)
- Pongo pygmaeus (Bornean orangutan): CFB (Q864W1)
- Sus scrofa (Pig): CFB (Q03710)

This is EC 3.4.21.47, alternative-complement-pathway C3/C5 convertase.
Other names: C3 convertase; C3 proactivator; C5 convertase; complement component C3/C5 convertase (alternative); complement factor B; properdin factor B
Class: Hydrolases (EC 3.-.-.-) > Acting on peptide bonds (peptidases) (EC 3.4.-.-) > Serine endopeptidases (EC 3.4.21.-)
Comments:
- A bimolecular complex of complement fragment Bb with either C3b or cobra venom factor; Bb contains the active site.
- Bb is formed by cleavage of proenzyme factor B by factor D.
- Cleavage of complement component C5 requires additional C3b which binds C5 and renders it susceptible to cleavage by C3b,Bb complex.
- C3b,Bb is stabilized in plasma by factor P.
- Belongs to peptidase family S1.
